Caption: The expression of key genes in the polyphenol metabolic pathway in C. sinensis roots during N deprivation and resupply. Relative expression levels are shown by a color gradient from low (blue) to high (red).
Paper: Metabolome and RNA-seq Analysis of Responses to Nitrogen Deprivation and Resupply in Tea Plant (Camellia sinensis) Roots. Wenluan Xu, et al. Front Plant Sci. 2022;13:932720. PMC9459018, F5
Pathway figure: Metabolome and RNA-seq Analysis of Responses to Nitrogen Deprivation and Resupply in Tea Plant (Camellia sinensis) Roots
